Organism: Clostridium acetobutylicum (strain ATCC 824 / DSM 792 / JCM 1419 / IAM 19013 / LMG 5710 / NBRC 13948 / NRRL B-527 / VKM B-1787 / 2291 / W)

Sub-pathway: D-glyceraldehyde 3-phosphate and beta-D-fructose 6-phosphate from D-ribose 5-phosphate and D-xylulose 5-phosphate (non-oxidative stage)
Step 2 of 3: Transaldolase, gene tal (CA_C1347), UniProt Q97JD9, EC 2.2.1.2
  D-sedoheptulose 7-phosphate + D-glyceraldehyde 3-phosphate = D-erythrose 4-phosphate + beta-D-fructose 6-phosphate [RHEA:17053]
  Location: Cytoplasm
  Function: Transaldolase involved in the non-oxidative phase in the pentose phosphate pathway. Catalyzes the reversible conversion of sedoheptulose-7-phosphate and D-glyceraldehyde 3-phosphate into erythrose-4-phosphate and beta-D-fructose 6-phosphate. Transaldolase is important for the balance of metabolites in the pentose-phosphate pathway.
  Evidence for the pathway: by sequence model

Pathway: pentose phosphate pathway (carbohydrate degradation) in Clostridium acetobutylicum (strain ATCC 824 / DSM 792 / JCM 1419 / IAM 19013 / LMG 5710 / NBRC 13948 / NRRL B-527 / VKM B-1787 / 2291 / W).
